Pathway figure: Platelet antistaphylococcal response mechanisms
Paper: Platelet Antistaphylococcal Responses Occur through P2X1 and P2Y12 Receptor-Induced Activation and Kinocidin Release  . Darin A. Trier, et al. Infect Immun. 2008 Dec;76(12):5706-5713. PMC2583569, F6

Caption: Model of platelet antistaphylococcal response mechanisms. As supported by current data, the model illustrates how platelets may be activated to respond in parallel pathways that promote staphylocidal efficacy. (A) At the cellular level, the interaction with S. aureus evokes distinct responses in resting platelets: the liberation (and putative processing) of PMPs and PKs, which exert direct microbicidal effects on the organism, and the secretion of adenosine nucleotides (ADP/ATP), triggering a recursive cascade for the activation of adjacent platelets. Note that inhibitors of the ADP/ATP platelet activation pathway preclude the platelet staphylocidal response. (B) Detailed aspects of the model at the molecular level are illustrated. The degradation of extracellular ADP by APY or the inhibition of P2X or P2Y12 adenosine nucleotide receptors by SUR (a general P2 inhibitor), PND (a high-affinity P2X1 inhibitor), or CNG (a high-affinity P2Y12 inhibitor) specifically prevents platelet (PLT) staphylocidal efficacy. In contrast, the antagonism of P2Y1, phospholipase C (PLC), TXA2, or COX pathways or the CD41, CD42b, or CD62P platelet adhesin receptor did not impede the staphylocidal responses of platelets. Thus, the antistaphylococcal efficacy of platelets involves a self-amplifying and recursive sense/response mechanism: (1) direct or indirect interactions of platelets and S. aureus (SA); (2) platelet activation, with autocrine or intercrine P2X1 or P2Y12 receptor-mediated signal transduction prompting granule mobilization; (3) the degranulation and liberation of ADP/ATP from δ-granules; (4) the deployment of direct antimicrobial effector molecules (PMPs and PKs) from α-granules; and (5) the adenosine nucleotide-mediated activation of adjacent platelets, with the ensuing amplification of antimicrobial responses. The observed pattern of relationships between platelet-to-S. aureus exposure ratios and staphylocidal efficacy is suggestive of a threshold platelet ratio necessary to sustain an intercrine platelet cascade required to achieve PMP/PK concentrations sufficient for staphylocidal efficacy.
